# LETM1
Organism: Homo sapiens
Identifier: O95202
Protein name: Mitochondrial proton/calcium exchanger protein

Regulation collected from pathway and interaction resources:
- PINK1 (Serine/threonine-protein kinase PINK1, mitochondrial) activates LETM1 [PhosphoSite, REACH, RLIMS-P, SIGNOR, Sparser; PMID 29123128, 33546409, 33815143]
- BCS1L (Mitochondrial chaperone BCS1) activates LETM1 [SIGNOR; PMID 18628306]
- FOXP3 (Forkhead box protein P3) regulates transcription of LETM1 [HTRIdb; PMID 20554955]
- Phosphorylation at Thr192 by PINK1 [PhosphoSite, REACH, RLIMS-P, SIGNOR, Sparser; PMID 29123128, 33546409, 33815143]

Intercellular roles and location: intracellular, receptor, transmembrane, transmembrane predicted